One subsystem of OptFlux repository model iCM925, a genome-scale metabolic model of an organism that the file does not name: 1 reaction and 2 genes.

1. 2-dehydro-3-deoxygluconokinase, EC 2.7.1.178, 2.7.1.45
   2ddglcn + atp -> 2ddg6p + adp + h  (cytoplasm)
   Genes: Cbei_1837 or Cbei_4648

Subsystem: Pentose and glucuronate interconversions /// Pentose phosphate pathway